Examples of the pathway split which will converge to the same product downstream
Metabolic flux analysis of secondary metabolism in plants. Meng-Ling Shih, et al. Metab Eng Commun. 2020 Jun;10:e00123. PMC7031320, F2

Examples of the pathway split which will converge to the same product downstream. (a) The formation of isopentenyl diphosphate (IPP) from mevalonate 5-phosphate (MVAP) through mevalonate 5-diphosphate (MVAPP) or isopentenyl phosphate (IP) in the mevalonic acid (MVA) pathway (). (b) The formation of feruloyl-CoA from caffeic acid through caffeoyl-CoA or ferulic acid in the phenylpropanoid pathway (). (c) The formation of ajmaline from acetylnorajmaline through norajmaline or acetylajmaline in the monoterpenoid indole alkaloids biosynthetic pathway ().
